Caption: GSK3-dependent control of SV recycling in mature nerve terminals. When GSK3 is active, it phosphorylates Ser774 on dynamin I, which inhibits the interaction between dynamin I and syndapin I. This interaction is essential for the triggering of activity-dependent bulk endocytosis (ADBE) and thus during high-intensity stimulation GSK3 is inhibited in an activity-dependent manner by Akt (action potential symbol). After stimulation, GSK3 is active and can rephosphorylate dynamin I. If the rephosphorylation of dynamin I by GSK3 is inhibited, the subsequent cycle of ADBE is arrested. Signal transduction cascades that may regulate GSK3 activity in the longer term are: a mammalian target of rapamycin (mTOR)/S6 kinase pathway (activated by amino acids), a PI3K/Akt pathway (activated by either insulin or growth factors), or a mitogen-activated protein kinase (MAPK)/MAPKAP-K1 pathway (activated by growth factors). GSK3 has no role in clathrin-mediated endocytosis (CME). GSK3 may perform an additional role in SV recycling by negatively regulating neurotransmitter release (dotted line). This is because GSK3 is proposed to phosphorylate P/Q-type calcium channels and inhibit calcium influx into the nerve terminal.
Paper: The Role of GSK3 in Presynaptic Function. Karen Janet Smillie, et al. Int J Alzheimers Dis. 2011;2011:263673. PMC3087464, Figure 2
Pathway figure: GSK3-dependent control of SV recycling in mature nerve terminals
